Trim30a (MGI:MGI:98178)
GO-CAM causal activity model. Organism: Mus musculus.

Annotated activities:
- Trim30a acts causally upstream of or within response to bacterium [expression pattern: PMID 23012479]
Other statements:
- Trim30a (located in cytoplasm) [direct assay: PMID 11331580]